Organism: Saccharomyces cerevisiae S288C

Components:
1. SPT15 (TATA-box-binding protein, UniProt P13393)
2. MOT1 (TATA-binding protein-associated factor MOT1, UniProt P32333)

EC: 3.6.4.-
Evidence: physical interaction evidence used in manual assertion (ECO:0000353); intact:EBI-371689
References: PMID 27255709

Complex: MOT1-TBP transcription regulation complex
Complex Portal accession: CPX-1141
Also called: MOT1 complex

Transcriptional regulation complex, formation of which causes the dissociation of the TATA-binding protein (TBP) from promoters and thereby regulates TBP distribution in the cell. ATP-driven TBP-DNA dissociation by MOT1 involves both the conversion of MOT1 to an open ATPase state to the closed state induced by ATP binding and short range DNA translocation. May form a larger, DNA-dependent, assembly with the NC2 complex (CPX-1662).

Gene Ontology: sequence-specific double-stranded DNA binding (GO:1990837); negative regulation of transcription, DNA-templated (GO:0045892); ATPase activity (GO:0016887); ATP binding (GO:0005524); nucleus (GO:0005634); transcription regulator complex (GO:0005667)